SNRNP27: pathway-derived functional interactions
Reactome functional interaction network. Organism: Homo sapiens.

SNRNP27 acts on [catalysis, shared input] ACIN1, BUD13, MFAP1, PNN, PQBP1, PRPF38A, RBMX2, RNPS1, SAP18, SNIP1, UBL5, WBP11, WBP4, ZMAT2.
SNRNP27 is functionally linked, without direction, to [same complex, shared input] ALYREF, CDC40, CHERP, DDX39B, DDX42, DDX46, DDX5, DHX15, DHX9, FUS, GTF2F1, GTF2F2, HNRNPA1, HNRNPA2B1, HNRNPA3, HNRNPC, HNRNPD, HNRNPF, HNRNPH1, HNRNPH2, HNRNPK, HNRNPL, HNRNPM, HNRNPR, HNRNPU, IK, MTREX, NCBP1, NCBP2, PCBP1, PCBP2, PHF5A, POLR2A, POLR2B, POLR2C, POLR2D, POLR2E, POLR2F, POLR2G, POLR2H, POLR2I, POLR2J, POLR2K, POLR2L, PRP4K, PRPF40A, PTBP1, PUF60, RBM10, RBM17, RBM25, RBM39, RBM5, RBMX, SF3A1, SF3A2, SF3A3, SF3B1, SF3B2, SF3B3, SF3B4, SF3B5, SF3B6, SMNDC1, SMU1, SNRNP70, SNRPA, SNRPA1, SNRPB, SNRPB2, SNRPC, SNRPD1, SNRPD2, SNRPD3, SNRPE, SNRPF, SNRPG, SNRPN, SRRM1, SRRM2, SRRT, SRSF1, SRSF10, SRSF11, SRSF12, SRSF2, SRSF3, SRSF4, SRSF5, SRSF6, SRSF7, SRSF8, SRSF9, TCERG1, TRA2B, U2AF1, U2AF1L4, U2AF2, U2SURP, YBX1.
SNRNP27 is functionally linked, without direction, to [same complex] DDX23, EFTUD2, LSM2, LSM3, LSM4, LSM5, LSM6, LSM7, LSM8, PPIH, PRPF3, PRPF31, PRPF4, PRPF6, PRPF8, RBM42, SART1, SNRNP200, SNRNP40, SNU13, TXNL4A, USP39.
SNRNP27 is functionally linked, without direction, to [shared input] CCAR1, DNAJC8, HTATSF1, PPP1R8, SUGP1.